Deoxycholic Acid (part 2 of 11)
Homo sapiens, Comparative Toxicogenomics Database, MeSH D003840

- [Glycochenodeoxycholic Acid co-treated with Deoxycholic Acid co-treated with Chenodeoxycholic Acid co-treated with Glycodeoxycholic Acid co-treated with Glycocholic Acid co-treated with 6-hydroxy-5-((p- sulfophenyl)azo)-2-naphthalenesulfonic acid disodium salt] results in decreased expression of AKR1C4 mRNA (PMID 33819548)
- [Glycochenodeoxycholic Acid co-treated with Deoxycholic Acid co-treated with Chenodeoxycholic Acid co-treated with Glycodeoxycholic Acid co-treated with Glycocholic Acid co-treated with Acetaminophen] results in decreased expression of AKR1C4 mRNA (PMID 33819548)
- [Glycochenodeoxycholic Acid co-treated with Deoxycholic Acid co-treated with Chenodeoxycholic Acid co-treated with Glycodeoxycholic Acid co-treated with Glycocholic Acid co-treated with Atazanavir Sulfate] results in decreased expression of AKR1C4 mRNA (PMID 33819548)
- [Glycochenodeoxycholic Acid co-treated with Deoxycholic Acid co-treated with Chenodeoxycholic Acid co-treated with Glycodeoxycholic Acid co-treated with Glycocholic Acid co-treated with Cyclosporine] results in decreased expression of AKR1C4 mRNA (PMID 33819548)
- [Glycochenodeoxycholic Acid co-treated with Deoxycholic Acid co-treated with Chenodeoxycholic Acid co-treated with Glycodeoxycholic Acid co-treated with Glycocholic Acid co-treated with nefazodone] results in decreased expression of AKR1C4 mRNA (PMID 33819548)
- [Glycochenodeoxycholic Acid co-treated with Deoxycholic Acid co-treated with Chenodeoxycholic Acid co-treated with Glycodeoxycholic Acid co-treated with Glycocholic Acid co-treated with Tartrazine] results in decreased expression of AKR1C4 mRNA (PMID 33819548)
- [Glycochenodeoxycholic Acid co-treated with Deoxycholic Acid co-treated with Chenodeoxycholic Acid co-treated with Glycodeoxycholic Acid co-treated with Glycocholic Acid] results in decreased expression of AKR1C4 mRNA (PMID 33819548)
- [Glycochenodeoxycholic Acid co-treated with Deoxycholic Acid co-treated with Chenodeoxycholic Acid co-treated with Glycodeoxycholic Acid co-treated with Glycocholic Acid co-treated with 6-hydroxy-5-((p- sulfophenyl)azo)-2-naphthalenesulfonic acid disodium salt] results in decreased expression of AKR1D1 mRNA (PMID 33819548)
- [Glycochenodeoxycholic Acid co-treated with Deoxycholic Acid co-treated with Chenodeoxycholic Acid co-treated with Glycodeoxycholic Acid co-treated with Glycocholic Acid co-treated with Acetaminophen] results in decreased expression of AKR1D1 mRNA (PMID 33819548)
- [Glycochenodeoxycholic Acid co-treated with Deoxycholic Acid co-treated with Chenodeoxycholic Acid co-treated with Glycodeoxycholic Acid co-treated with Glycocholic Acid co-treated with Atazanavir Sulfate] results in decreased expression of AKR1D1 mRNA (PMID 33819548)
- [Glycochenodeoxycholic Acid co-treated with Deoxycholic Acid co-treated with Chenodeoxycholic Acid co-treated with Glycodeoxycholic Acid co-treated with Glycocholic Acid co-treated with Cyclosporine] results in decreased expression of AKR1D1 mRNA (PMID 33819548)
- [Glycochenodeoxycholic Acid co-treated with Deoxycholic Acid co-treated with Chenodeoxycholic Acid co-treated with Glycodeoxycholic Acid co-treated with Glycocholic Acid co-treated with nefazodone] results in decreased expression of AKR1D1 mRNA (PMID 33819548)
- [Glycochenodeoxycholic Acid co-treated with Deoxycholic Acid co-treated with Chenodeoxycholic Acid co-treated with Glycodeoxycholic Acid co-treated with Glycocholic Acid co-treated with Tartrazine] results in decreased expression of AKR1D1 mRNA (PMID 33819548)
- [Glycochenodeoxycholic Acid co-treated with Deoxycholic Acid co-treated with Chenodeoxycholic Acid co-treated with Glycodeoxycholic Acid co-treated with Glycocholic Acid] results in decreased expression of AKR1D1 mRNA (PMID 33819548, 34589561)
- [Triclosan co-treated with Glycochenodeoxycholic Acid co-treated with Deoxycholic Acid co-treated with Chenodeoxycholic Acid co-treated with Glycodeoxycholic Acid co-treated with Glycocholic Acid] results in decreased expression of AKR1D1 mRNA (PMID 34589561)
- [Cyclosporine co-treated with Glycochenodeoxycholic Acid co-treated with Deoxycholic Acid co-treated with Chenodeoxycholic Acid co-treated with Glycodeoxycholic Acid co-treated with Glycocholic Acid] results in decreased expression of AKR7A2 mRNA (PMID 32152650)
- [Glycochenodeoxycholic Acid co-treated with Deoxycholic Acid co-treated with Chenodeoxycholic Acid co-treated with Glycodeoxycholic Acid co-treated with Glycocholic Acid co-treated with Tartrazine] results in decreased expression of AKR7A2 mRNA (PMID 33819548)
- [Atazanavir Sulfate co-treated with Glycochenodeoxycholic Acid co-treated with Deoxycholic Acid co-treated with Chenodeoxycholic Acid co-treated with Glycodeoxycholic Acid co-treated with Glycocholic Acid] results in decreased expression of AKR7A3 mRNA (PMID 32152650)
- [Cyclosporine co-treated with Glycochenodeoxycholic Acid co-treated with Deoxycholic Acid co-treated with Chenodeoxycholic Acid co-treated with Glycodeoxycholic Acid co-treated with Glycocholic Acid] results in decreased expression of AKR7A3 mRNA (PMID 32152650)
- [Glycochenodeoxycholic Acid co-treated with Deoxycholic Acid co-treated with Chenodeoxycholic Acid co-treated with Glycodeoxycholic Acid co-treated with Glycocholic Acid co-treated with 6-hydroxy-5-((p- sulfophenyl)azo)-2-naphthalenesulfonic acid disodium salt] results in decreased expression of AKR7A3 mRNA (PMID 33819548)
- [Glycochenodeoxycholic Acid co-treated with Deoxycholic Acid co-treated with Chenodeoxycholic Acid co-treated with Glycodeoxycholic Acid co-treated with Glycocholic Acid co-treated with Acetaminophen] results in decreased expression of AKR7A3 mRNA (PMID 33819548)
- [Glycochenodeoxycholic Acid co-treated with Deoxycholic Acid co-treated with Chenodeoxycholic Acid co-treated with Glycodeoxycholic Acid co-treated with Glycocholic Acid co-treated with Tartrazine] results in decreased expression of AKR7A3 mRNA (PMID 33819548)
- [Glycochenodeoxycholic Acid co-treated with Deoxycholic Acid co-treated with Chenodeoxycholic Acid co-treated with Glycodeoxycholic Acid co-treated with Glycocholic Acid co-treated with Triclosan] results in decreased expression of AKR7A3 mRNA (PMID 33819548)
- [nefazodone co-treated with Glycochenodeoxycholic Acid co-treated with Deoxycholic Acid co-treated with Chenodeoxycholic Acid co-treated with Glycodeoxycholic Acid co-treated with Glycocholic Acid] results in decreased expression of AKR7A3 mRNA (PMID 32152650)
- [Glycochenodeoxycholic Acid co-treated with Deoxycholic Acid co-treated with Chenodeoxycholic Acid co-treated with Glycodeoxycholic Acid co-treated with Glycocholic Acid co-treated with 6-hydroxy-5-((p- sulfophenyl)azo)-2-naphthalenesulfonic acid disodium salt] results in decreased expression of ALB mRNA (PMID 33819548)
- [Glycochenodeoxycholic Acid co-treated with Deoxycholic Acid co-treated with Chenodeoxycholic Acid co-treated with Glycodeoxycholic Acid co-treated with Glycocholic Acid co-treated with Acetaminophen] results in decreased expression of ALB mRNA (PMID 33819548)
- [Glycochenodeoxycholic Acid co-treated with Deoxycholic Acid co-treated with Chenodeoxycholic Acid co-treated with Glycodeoxycholic Acid co-treated with Glycocholic Acid co-treated with Atazanavir Sulfate] results in decreased expression of ALB mRNA (PMID 33819548)
- [Glycochenodeoxycholic Acid co-treated with Deoxycholic Acid co-treated with Chenodeoxycholic Acid co-treated with Glycodeoxycholic Acid co-treated with Glycocholic Acid co-treated with Cyclosporine] results in decreased expression of ALB mRNA (PMID 33819548)
- [Glycochenodeoxycholic Acid co-treated with Deoxycholic Acid co-treated with Chenodeoxycholic Acid co-treated with Glycodeoxycholic Acid co-treated with Glycocholic Acid co-treated with nefazodone] results in decreased expression of ALB mRNA (PMID 33819548)
- [Glycochenodeoxycholic Acid co-treated with Deoxycholic Acid co-treated with Chenodeoxycholic Acid co-treated with Glycodeoxycholic Acid co-treated with Glycocholic Acid co-treated with Tartrazine] results in decreased expression of ALB mRNA (PMID 33819548)
- [Glycochenodeoxycholic Acid co-treated with Deoxycholic Acid co-treated with Chenodeoxycholic Acid co-treated with Glycodeoxycholic Acid co-treated with Glycocholic Acid] results in decreased expression of ALB mRNA (PMID 33819548)
- [6-hydroxy-5-((p- sulfophenyl)azo)-2-naphthalenesulfonic acid disodium salt co-treated with Glycochenodeoxycholic Acid co-treated with Deoxycholic Acid co-treated with Chenodeoxycholic Acid co-treated with Glycodeoxycholic Acid co-treated with Glycocholic Acid] results in decreased expression of ALDH8A1 mRNA (PMID 34589561)
- [6-hydroxy-5-((p- sulfophenyl)azo)-2-naphthalenesulfonic acid disodium salt co-treated with Glycochenodeoxycholic Acid co-treated with Deoxycholic Acid co-treated with Chenodeoxycholic Acid co-treated with Glycodeoxycholic Acid co-treated with Glycocholic Acid] results in decreased expression of ALDOB mRNA (PMID 34589561)
- [Acetaminophen co-treated with Glycochenodeoxycholic Acid co-treated with Deoxycholic Acid co-treated with Chenodeoxycholic Acid co-treated with Glycodeoxycholic Acid co-treated with Glycocholic Acid] results in decreased expression of ALDOB mRNA (PMID 34589561)
- [Glycochenodeoxycholic Acid co-treated with Deoxycholic Acid co-treated with Chenodeoxycholic Acid co-treated with Glycodeoxycholic Acid co-treated with Glycocholic Acid] results in decreased expression of ALDOB mRNA (PMID 34589561)
- [Tartrazine co-treated with Glycochenodeoxycholic Acid co-treated with Deoxycholic Acid co-treated with Chenodeoxycholic Acid co-treated with Glycodeoxycholic Acid co-treated with Glycocholic Acid] results in decreased expression of ALDOB mRNA (PMID 34589561)
- [Triclosan co-treated with Glycochenodeoxycholic Acid co-treated with Deoxycholic Acid co-treated with Chenodeoxycholic Acid co-treated with Glycodeoxycholic Acid co-treated with Glycocholic Acid] results in decreased expression of ALDOB mRNA (PMID 34589561)
- [Glycochenodeoxycholic Acid co-treated with Deoxycholic Acid co-treated with Chenodeoxycholic Acid co-treated with Glycodeoxycholic Acid co-treated with Glycocholic Acid co-treated with 6-hydroxy-5-((p- sulfophenyl)azo)-2-naphthalenesulfonic acid disodium salt] results in decreased expression of ALPP mRNA (PMID 33819548)
- [Glycochenodeoxycholic Acid co-treated with Deoxycholic Acid co-treated with Chenodeoxycholic Acid co-treated with Glycodeoxycholic Acid co-treated with Glycocholic Acid co-treated with Acetaminophen] results in decreased expression of ALPP mRNA (PMID 33819548)
- [Glycochenodeoxycholic Acid co-treated with Deoxycholic Acid co-treated with Chenodeoxycholic Acid co-treated with Glycodeoxycholic Acid co-treated with Glycocholic Acid co-treated with Atazanavir Sulfate] results in decreased expression of ALPP mRNA (PMID 33819548)
- [Glycochenodeoxycholic Acid co-treated with Deoxycholic Acid co-treated with Chenodeoxycholic Acid co-treated with Glycodeoxycholic Acid co-treated with Glycocholic Acid co-treated with Cyclosporine] results in decreased expression of ALPP mRNA (PMID 33819548)
- [Glycochenodeoxycholic Acid co-treated with Deoxycholic Acid co-treated with Chenodeoxycholic Acid co-treated with Glycodeoxycholic Acid co-treated with Glycocholic Acid co-treated with nefazodone] results in decreased expression of ALPP mRNA (PMID 33819548)
- [Glycochenodeoxycholic Acid co-treated with Deoxycholic Acid co-treated with Chenodeoxycholic Acid co-treated with Glycodeoxycholic Acid co-treated with Glycocholic Acid] results in decreased expression of AMDHD1 mRNA (PMID 34589561)
- [Glycochenodeoxycholic Acid co-treated with Deoxycholic Acid co-treated with Chenodeoxycholic Acid co-treated with Glycodeoxycholic Acid co-treated with Glycocholic Acid co-treated with 6-hydroxy-5-((p- sulfophenyl)azo)-2-naphthalenesulfonic acid disodium salt] results in increased expression of AMPD3 mRNA (PMID 33819548)
- [Glycochenodeoxycholic Acid co-treated with Deoxycholic Acid co-treated with Chenodeoxycholic Acid co-treated with Glycodeoxycholic Acid co-treated with Glycocholic Acid co-treated with Atazanavir Sulfate] results in increased expression of AMPD3 mRNA (PMID 33819548)
- [Glycochenodeoxycholic Acid co-treated with Deoxycholic Acid co-treated with Chenodeoxycholic Acid co-treated with Glycodeoxycholic Acid co-treated with Glycocholic Acid co-treated with Cyclosporine] results in increased expression of AMPD3 mRNA (PMID 33819548)
- [Glycochenodeoxycholic Acid co-treated with Deoxycholic Acid co-treated with Chenodeoxycholic Acid co-treated with Glycodeoxycholic Acid co-treated with Glycocholic Acid co-treated with nefazodone] results in increased expression of AMPD3 mRNA (PMID 33819548)
- [Glycochenodeoxycholic Acid co-treated with Deoxycholic Acid co-treated with Chenodeoxycholic Acid co-treated with Glycodeoxycholic Acid co-treated with Glycocholic Acid co-treated with Tartrazine] results in increased expression of AMPD3 mRNA (PMID 33819548)
- [Tartrazine co-treated with Glycochenodeoxycholic Acid co-treated with Deoxycholic Acid co-treated with Chenodeoxycholic Acid co-treated with Glycodeoxycholic Acid co-treated with Glycocholic Acid] results in decreased expression of ANGPTL3 mRNA (PMID 34589561)
- [6-hydroxy-5-((p- sulfophenyl)azo)-2-naphthalenesulfonic acid disodium salt co-treated with Glycochenodeoxycholic Acid co-treated with Deoxycholic Acid co-treated with Chenodeoxycholic Acid co-treated with Glycodeoxycholic Acid co-treated with Glycocholic Acid] results in decreased expression of ANLN mRNA (PMID 34589561)
- [Glycochenodeoxycholic Acid co-treated with Deoxycholic Acid co-treated with Chenodeoxycholic Acid co-treated with Glycodeoxycholic Acid co-treated with Glycocholic Acid] results in increased expression of AOC3 mRNA (PMID 34589561)
- [Cyclosporine co-treated with Glycochenodeoxycholic Acid co-treated with Deoxycholic Acid co-treated with Chenodeoxycholic Acid co-treated with Glycodeoxycholic Acid co-treated with Glycocholic Acid] results in decreased expression of AOX1 mRNA (PMID 32152650)
- [nefazodone co-treated with Glycochenodeoxycholic Acid co-treated with Deoxycholic Acid co-treated with Chenodeoxycholic Acid co-treated with Glycodeoxycholic Acid co-treated with Glycocholic Acid] results in decreased expression of AOX1 mRNA (PMID 32152650)
- [Glycochenodeoxycholic Acid co-treated with Deoxycholic Acid co-treated with Chenodeoxycholic Acid co-treated with Glycodeoxycholic Acid co-treated with Glycocholic Acid co-treated with Acetaminophen] results in decreased expression of APOA1 mRNA (PMID 33819548)
- [Glycochenodeoxycholic Acid co-treated with Deoxycholic Acid co-treated with Chenodeoxycholic Acid co-treated with Glycodeoxycholic Acid co-treated with Glycocholic Acid co-treated with Atazanavir Sulfate] results in decreased expression of APOA1 mRNA (PMID 33819548)
- [Glycochenodeoxycholic Acid co-treated with Deoxycholic Acid co-treated with Chenodeoxycholic Acid co-treated with Glycodeoxycholic Acid co-treated with Glycocholic Acid co-treated with Cyclosporine] results in decreased expression of APOA1 mRNA (PMID 33819548)
- [Glycochenodeoxycholic Acid co-treated with Deoxycholic Acid co-treated with Chenodeoxycholic Acid co-treated with Glycodeoxycholic Acid co-treated with Glycocholic Acid co-treated with nefazodone] results in decreased expression of APOA1 mRNA (PMID 33819548)
- [Glycochenodeoxycholic Acid co-treated with Deoxycholic Acid co-treated with Chenodeoxycholic Acid co-treated with Glycodeoxycholic Acid co-treated with Glycocholic Acid co-treated with Tartrazine] results in decreased expression of APOA1 mRNA (PMID 33819548)
- [Glycochenodeoxycholic Acid co-treated with Deoxycholic Acid co-treated with Chenodeoxycholic Acid co-treated with Glycodeoxycholic Acid co-treated with Glycocholic Acid] results in decreased expression of APOA1 mRNA (PMID 33819548)
- [6-hydroxy-5-((p- sulfophenyl)azo)-2-naphthalenesulfonic acid disodium salt co-treated with Glycochenodeoxycholic Acid co-treated with Deoxycholic Acid co-treated with Chenodeoxycholic Acid co-treated with Glycodeoxycholic Acid co-treated with Glycocholic Acid] results in increased expression of AQP4 mRNA (PMID 34589561)
- [Acetaminophen co-treated with Glycochenodeoxycholic Acid co-treated with Deoxycholic Acid co-treated with Chenodeoxycholic Acid co-treated with Glycodeoxycholic Acid co-treated with Glycocholic Acid] results in decreased expression of ARG1 mRNA (PMID 34589561)
- [Tartrazine co-treated with Glycochenodeoxycholic Acid co-treated with Deoxycholic Acid co-treated with Chenodeoxycholic Acid co-treated with Glycodeoxycholic Acid co-treated with Glycocholic Acid] results in decreased expression of ARG1 mRNA (PMID 34589561)
- [Acetaminophen co-treated with Glycochenodeoxycholic Acid co-treated with Deoxycholic Acid co-treated with Chenodeoxycholic Acid co-treated with Glycodeoxycholic Acid co-treated with Glycocholic Acid] results in increased expression of ARG2 mRNA (PMID 34589561)
- [Tartrazine co-treated with Glycochenodeoxycholic Acid co-treated with Deoxycholic Acid co-treated with Chenodeoxycholic Acid co-treated with Glycodeoxycholic Acid co-treated with Glycocholic Acid] results in increased expression of ARG2 mRNA (PMID 34589561)
- [Acetaminophen co-treated with Glycochenodeoxycholic Acid co-treated with Deoxycholic Acid co-treated with Chenodeoxycholic Acid co-treated with Glycodeoxycholic Acid co-treated with Glycocholic Acid] results in increased expression of ARL4C mRNA (PMID 34589561)
- [Glycochenodeoxycholic Acid co-treated with Deoxycholic Acid co-treated with Chenodeoxycholic Acid co-treated with Glycodeoxycholic Acid co-treated with Glycocholic Acid] results in decreased expression of ASCL1 mRNA (PMID 34589561)
- [Triclosan co-treated with Glycochenodeoxycholic Acid co-treated with Deoxycholic Acid co-treated with Chenodeoxycholic Acid co-treated with Glycodeoxycholic Acid co-treated with Glycocholic Acid] results in decreased expression of ASCL1 mRNA (PMID 34589561)
- [Acetaminophen co-treated with Glycochenodeoxycholic Acid co-treated with Deoxycholic Acid co-treated with Chenodeoxycholic Acid co-treated with Glycodeoxycholic Acid co-treated with Glycocholic Acid] results in increased expression of ASNS mRNA (PMID 34589561)
- [Acetaminophen co-treated with Glycochenodeoxycholic Acid co-treated with Deoxycholic Acid co-treated with Chenodeoxycholic Acid co-treated with Glycodeoxycholic Acid co-treated with Glycocholic Acid] results in increased expression of ATF3 mRNA (PMID 34589561)
- MTF1 protein affects the reaction [Deoxycholic Acid results in increased expression of ATF3 mRNA] (PMID 32661532)
- [Atazanavir Sulfate co-treated with Glycochenodeoxycholic Acid co-treated with Deoxycholic Acid co-treated with Chenodeoxycholic Acid co-treated with Glycodeoxycholic Acid co-treated with Glycocholic Acid] results in increased expression of ATF4 mRNA (PMID 32152650)
- [Cyclosporine co-treated with Glycochenodeoxycholic Acid co-treated with Deoxycholic Acid co-treated with Chenodeoxycholic Acid co-treated with Glycodeoxycholic Acid co-treated with Glycocholic Acid] results in increased expression of ATF4 mRNA (PMID 32152650)
- [Glycochenodeoxycholic Acid co-treated with Deoxycholic Acid co-treated with Chenodeoxycholic Acid co-treated with Glycodeoxycholic Acid co-treated with Glycocholic Acid] results in decreased expression of ATF4 mRNA (PMID 32152650)
- [nefazodone co-treated with Glycochenodeoxycholic Acid co-treated with Deoxycholic Acid co-treated with Chenodeoxycholic Acid co-treated with Glycodeoxycholic Acid co-treated with Glycocholic Acid] results in increased expression of ATF4 mRNA (PMID 32152650)
- [Atazanavir Sulfate co-treated with Glycochenodeoxycholic Acid co-treated with Deoxycholic Acid co-treated with Chenodeoxycholic Acid co-treated with Glycodeoxycholic Acid co-treated with Glycocholic Acid] results in increased expression of ATF6 mRNA (PMID 32152650)
- [Cyclosporine co-treated with Glycochenodeoxycholic Acid co-treated with Deoxycholic Acid co-treated with Chenodeoxycholic Acid co-treated with Glycodeoxycholic Acid co-treated with Glycocholic Acid] results in increased expression of ATF6 mRNA (PMID 32152650)
- [nefazodone co-treated with Glycochenodeoxycholic Acid co-treated with Deoxycholic Acid co-treated with Chenodeoxycholic Acid co-treated with Glycodeoxycholic Acid co-treated with Glycocholic Acid] results in increased expression of ATF6 mRNA (PMID 32152650)
- [Atazanavir Sulfate co-treated with Glycochenodeoxycholic Acid co-treated with Deoxycholic Acid co-treated with Chenodeoxycholic Acid co-treated with Glycodeoxycholic Acid co-treated with Glycocholic Acid] results in increased expression of ATG7 mRNA (PMID 32152650)
- [Cyclosporine co-treated with Glycochenodeoxycholic Acid co-treated with Deoxycholic Acid co-treated with Chenodeoxycholic Acid co-treated with Glycodeoxycholic Acid co-treated with Glycocholic Acid] results in increased expression of ATG7 mRNA (PMID 32152650)
- [nefazodone co-treated with Glycochenodeoxycholic Acid co-treated with Deoxycholic Acid co-treated with Chenodeoxycholic Acid co-treated with Glycodeoxycholic Acid co-treated with Glycocholic Acid] results in increased expression of ATG7 mRNA (PMID 32152650)
- [Acetaminophen co-treated with Glycochenodeoxycholic Acid co-treated with Deoxycholic Acid co-treated with Chenodeoxycholic Acid co-treated with Glycodeoxycholic Acid co-treated with Glycocholic Acid] results in increased expression of ATP8A1 mRNA (PMID 34589561)
- [Glycochenodeoxycholic Acid co-treated with Deoxycholic Acid co-treated with Chenodeoxycholic Acid co-treated with Glycodeoxycholic Acid co-treated with Glycocholic Acid co-treated with Acetaminophen] results in decreased expression of ATP8B1 mRNA (PMID 33819548)
- [Glycochenodeoxycholic Acid co-treated with Deoxycholic Acid co-treated with Chenodeoxycholic Acid co-treated with Glycodeoxycholic Acid co-treated with Glycocholic Acid co-treated with Atazanavir Sulfate] results in decreased expression of ATP8B1 mRNA (PMID 33819548)
- [Glycochenodeoxycholic Acid co-treated with Deoxycholic Acid co-treated with Chenodeoxycholic Acid co-treated with Glycodeoxycholic Acid co-treated with Glycocholic Acid co-treated with Cyclosporine] results in decreased expression of ATP8B1 mRNA (PMID 33819548)
- [Glycochenodeoxycholic Acid co-treated with Deoxycholic Acid co-treated with Chenodeoxycholic Acid co-treated with Glycodeoxycholic Acid co-treated with Glycocholic Acid co-treated with Tartrazine] results in decreased expression of ATP8B1 mRNA (PMID 33819548)
- [6-hydroxy-5-((p- sulfophenyl)azo)-2-naphthalenesulfonic acid disodium salt co-treated with Glycochenodeoxycholic Acid co-treated with Deoxycholic Acid co-treated with Chenodeoxycholic Acid co-treated with Glycodeoxycholic Acid co-treated with Glycocholic Acid] results in increased expression of ATP8B5P mRNA (PMID 34589561)
- [Tartrazine co-treated with Glycochenodeoxycholic Acid co-treated with Deoxycholic Acid co-treated with Chenodeoxycholic Acid co-treated with Glycodeoxycholic Acid co-treated with Glycocholic Acid] results in increased expression of ATP8B5P mRNA (PMID 34589561)
- [Glycochenodeoxycholic Acid co-treated with Deoxycholic Acid co-treated with Chenodeoxycholic Acid co-treated with Glycodeoxycholic Acid co-treated with Glycocholic Acid co-treated with Acetaminophen] results in decreased expression of BAAT mRNA (PMID 33819548)
- [Glycochenodeoxycholic Acid co-treated with Deoxycholic Acid co-treated with Chenodeoxycholic Acid co-treated with Glycodeoxycholic Acid co-treated with Glycocholic Acid co-treated with Atazanavir Sulfate] results in decreased expression of BAAT mRNA (PMID 33819548)
- [Glycochenodeoxycholic Acid co-treated with Deoxycholic Acid co-treated with Chenodeoxycholic Acid co-treated with Glycodeoxycholic Acid co-treated with Glycocholic Acid co-treated with Cyclosporine] results in decreased expression of BAAT mRNA (PMID 33819548)
- [Glycochenodeoxycholic Acid co-treated with Deoxycholic Acid co-treated with Chenodeoxycholic Acid co-treated with Glycodeoxycholic Acid co-treated with Glycocholic Acid co-treated with nefazodone] results in decreased expression of BAAT mRNA (PMID 33819548)
- [Glycochenodeoxycholic Acid co-treated with Deoxycholic Acid co-treated with Chenodeoxycholic Acid co-treated with Glycodeoxycholic Acid co-treated with Glycocholic Acid co-treated with Tartrazine] results in decreased expression of BAAT mRNA (PMID 33819548)
- [Glycochenodeoxycholic Acid co-treated with Deoxycholic Acid co-treated with Chenodeoxycholic Acid co-treated with Glycodeoxycholic Acid co-treated with Glycocholic Acid co-treated with Tartrazine] results in increased expression of BACH1 mRNA (PMID 33819548)
- BCL2 protein results in decreased susceptibility to Deoxycholic Acid (PMID 12507930)
- [Glycochenodeoxycholic Acid co-treated with Deoxycholic Acid co-treated with Chenodeoxycholic Acid co-treated with Glycodeoxycholic Acid co-treated with Glycocholic Acid co-treated with 6-hydroxy-5-((p- sulfophenyl)azo)-2-naphthalenesulfonic acid disodium salt] results in increased expression of BCL2L1 mRNA (PMID 33819548)
- [Glycochenodeoxycholic Acid co-treated with Deoxycholic Acid co-treated with Chenodeoxycholic Acid co-treated with Glycodeoxycholic Acid co-treated with Glycocholic Acid co-treated with Atazanavir Sulfate] results in increased expression of BCL2L1 mRNA (PMID 33819548)
- [Glycochenodeoxycholic Acid co-treated with Deoxycholic Acid co-treated with Chenodeoxycholic Acid co-treated with Glycodeoxycholic Acid co-treated with Glycocholic Acid co-treated with Cyclosporine] results in increased expression of BCL2L1 mRNA (PMID 33819548)
- [Glycochenodeoxycholic Acid co-treated with Deoxycholic Acid co-treated with Chenodeoxycholic Acid co-treated with Glycodeoxycholic Acid co-treated with Glycocholic Acid co-treated with nefazodone] results in increased expression of BCL2L1 mRNA (PMID 33819548)
- [Glycochenodeoxycholic Acid co-treated with Deoxycholic Acid co-treated with Chenodeoxycholic Acid co-treated with Glycodeoxycholic Acid co-treated with Glycocholic Acid co-treated with Tartrazine] results in increased expression of BCL2L1 mRNA (PMID 33819548)
- [Glycochenodeoxycholic Acid co-treated with Deoxycholic Acid co-treated with Chenodeoxycholic Acid co-treated with Glycodeoxycholic Acid co-treated with Glycocholic Acid] results in increased expression of BCL2L1 mRNA (PMID 33819548)
- BNIP3 protein affects the susceptibility to Deoxycholic Acid (PMID 12507930)
- [6-hydroxy-5-((p- sulfophenyl)azo)-2-naphthalenesulfonic acid disodium salt co-treated with Glycochenodeoxycholic Acid co-treated with Deoxycholic Acid co-treated with Chenodeoxycholic Acid co-treated with Glycodeoxycholic Acid co-treated with Glycocholic Acid] results in increased expression of BTBD11 mRNA (PMID 34589561)
- [Glycochenodeoxycholic Acid co-treated with Deoxycholic Acid co-treated with Chenodeoxycholic Acid co-treated with Glycodeoxycholic Acid co-treated with Glycocholic Acid] results in increased expression of BTBD11 mRNA (PMID 34589561)
- [6-hydroxy-5-((p- sulfophenyl)azo)-2-naphthalenesulfonic acid disodium salt co-treated with Glycochenodeoxycholic Acid co-treated with Deoxycholic Acid co-treated with Chenodeoxycholic Acid co-treated with Glycodeoxycholic Acid co-treated with Glycocholic Acid] results in decreased expression of C1QTNF7 mRNA (PMID 34589561)
- [Glycochenodeoxycholic Acid co-treated with Deoxycholic Acid co-treated with Chenodeoxycholic Acid co-treated with Glycodeoxycholic Acid co-treated with Glycocholic Acid] results in decreased expression of C4BPA mRNA (PMID 34589561)
- [Triclosan co-treated with Glycochenodeoxycholic Acid co-treated with Deoxycholic Acid co-treated with Chenodeoxycholic Acid co-treated with Glycodeoxycholic Acid co-treated with Glycocholic Acid] results in decreased expression of C4BPA mRNA (PMID 34589561)
- [6-hydroxy-5-((p- sulfophenyl)azo)-2-naphthalenesulfonic acid disodium salt co-treated with Glycochenodeoxycholic Acid co-treated with Deoxycholic Acid co-treated with Chenodeoxycholic Acid co-treated with Glycodeoxycholic Acid co-treated with Glycocholic Acid] results in decreased expression of C9 mRNA (PMID 34589561)
- [Glycochenodeoxycholic Acid co-treated with Deoxycholic Acid co-treated with Chenodeoxycholic Acid co-treated with Glycodeoxycholic Acid co-treated with Glycocholic Acid] results in decreased expression of C9 mRNA (PMID 34589561)
